Organism: Homo sapiens
Source: DisGeNet, disease

Members (3):
- CLCN7, PLEKHM1, TCIRG1

Category: Osteopetrosis - intermediate type